Organism: Homo sapiens
Source: TRRUST v2
Content: regulatory links found by sentence-based text mining and checked by hand

Activated targets (1):
- HOXA9 (homeobox A9): PMID 22713874, 23994619

Transcription factor: KAT6A (lysine acetyltransferase 6A)
